A human disease entry

Pathogens
  Acinetobacter baumannii

This disease is Multidrug-resistant Acinetobacter infection.
KEGG disease H00309
Category: Bacterial infectious disease

Acinetobacter baumannii has emerged as a worldwide problem as a nosocomial pathogen in hospitalized patients. It can cause bacteremia, pneumonia, meningitis, urinary tract infection, wound infection, and nosocomial infections. Isolates resistant to almost all commercially available antimicrobials have been identified.

Classification
  Human diseases in ICD-11 classification > 21 Symptoms, signs or clinical findings, not elsewhere classified > General symptoms, signs or clinical findings > Finding of microorganism resistant to antimicrobial drugs > MG50  Finding of gram negative bacteria resistant to antimicrobial drugs
  Genome-based classification of infectious diseases > Bacterial infections > Infections caused by other gamma proteobacteria
  Infectious diseases by law in Japan [br08406.html]

Cross-references
  ICD-11: MG50.0
  MeSH: D000151

References
  Maragakis LL and Perl TM. Acinetobacter baumannii: epidemiology, antimicrobial resistance, and treatment options. Clin Infect Dis 46:1254-63 (2008) doi:10.1086/529198
  Doughari HJ et al. The ecology, biology and pathogenesis of Acinetobacter spp.: an overview. Microbes Environ 26:101-12 (2011) doi:10.1264/jsme2.ME10179
  Jain R and Danziger LH. Multidrug-resistant Acinetobacter infections: an emerging challenge to clinicians. Ann Pharmacother 38:1449-59 (2004) doi:10.1345/aph.1D592
  Gootz TD and Marra A. Acinetobacter baumannii: an emerging multidrug-resistant threat. Expert Rev Anti Infect Ther 6:309-25 (2008) doi:10.1586/14787210.6.3.309
  Hanlon GW. The emergence of multidrug resistant Acinetobacter species: a major concern in the hospital setting. Lett Appl Microbiol 41:375-8 (2005) doi:10.1111/j.1472-765X.2005.01791.x
